Caption: Schematic illustration of how realgar induces APL cell death via the Bcl-2/Bax/Cyt-C/AIF signaling pathway.
Paper: Realgar (As4S4), a traditional Chinese medicine, induces acute promyelocytic leukemia cell death via the Bcl-2/Bax/Cyt-C/AIF signaling pathway in vitro. Zonghong Li, et al. Aging (Albany NY). 2022 Sep 14;14(17):7109-7125. PMC9512515, F9
Pathway figure: Realgar (As4S4), a traditional Chinese medicine, induces acute promyelocytic leukemia cell death via the Bcl-2/Bax/Cyt-C/AIF signaling pathway in vitro
